Matrix vesicles
Organism: Homo sapiens
Source: Vesiclepedia, vesicle

Members (246):
A2M, AARS1, ACLY, ACP1, ACTB, ACTN1, ACTN4, ACTR3, ADAM10, AHCY, AK1, ALDOA, ALPL, ANXA1, ANXA11, ANXA2, ANXA4, ANXA5, ANXA6, ANXA7, APMAP, ARF1, ARHGDIA, ARHGEF2, ATIC, ATP11C, ATP1A1, ATP1B1, ATP1B3, ATP2B1, ATP2B4, ATP6V0D1, BASP1, BSG, CACNA2D1, CALR, CANX, CAPZA1, CAPZB, CAV1, CCN1, CCT2, CCT3, CCT4, CCT5, CCT7, CD59, CD81, CFL1, CHP1
CKB, CLIC1, CLIC4, CLTC, COL1A1, COPA, CORO1C, CPNE3, CTHRC1, CTNNA1, CTNNB1, CTSD, CYCS, CYFIP1, CYRIB, DDAH1, DDAH2, DNAJA1, DPYSL2, EEF2, EGFR, EHD4, EIF4B, ENO1, EPB41L2, EPHB2, FARP1, FASN, FERMT2, FHL2, FLNA, FLOT1, FN1, GAPDH, GDI2, GLO1, GNA13, GNAI2, GNB2, GPI, GSTM3, GSTP1, H1-5, HAPLN1, HLA-A, HNRNPAB, HSP90AB1, HSPA4, HSPA5, HSPA8
HSPH1, IDH1, IGF2R, ITGA1, ITGA3, ITGA5, ITGAV, ITGB1, ITGB5, LAMB1, LAMP1, LAP3, LDHA, LDHB, LGALS1, LNPEP, LRP1, M6PR, MARCKS, MARCKSL1, MDH1, MELTF, MME, MMP14, MRC2, MSN, MTAP, MVP, MYL6, MYO1B, MYO1C, MYOF, NAALAD2, NAPA, NCSTN, NPEPPS, PANX3, PDCD6IP, PDXK, PEPD, PFN1, PGAM1, PGD, PGK1, PHOSPHO1, PITPNB, PKM, PLS3, PLSCR1, PPA1
PPIA, PPIB, PPP1CC, PPP2CA, PPP2R1A, PRDX1, PRDX6, PRKAR2A, PSMA1, PSMA2, PSMA4, PSMA6, PSMB1, PSMB3, PSMB4, PSMB5, PSMB6, PSMB7, PTGFRN, PTK7, PYGB, RAB13, RAB1A, RAB1B, RAB21, RAB23, RAB2A, RAB35, RAB5C, RAB7A, RAB8B, RAC3, RACK1, RAN, RAP1A, RAP1B, RAP2A, RDX, RHOA, RPL12, RPL17, RPL18A, RPL3, RPL6, RPL9P8, RPLP0, RPLP2, RPN1, RPS11, RPS14
RPS17, RPS2, RPS3, RPS5, RPS6, RPS8, RPSA, RRAS, RTN4, S100A6, SCARB2, SDCBP, SEPTIN2, SF3B3, SHMT2, SLC1A4, SLC1A5, SLC38A2, SLC44A1, SLC7A1, SORT1, SRI, STOM, STX4, STXBP1, TAGLN2, TARS1, TCP1, TFRC, THY1, TKT, TMED10, TMEM119, TSPAN15, TUBA1C, UBA1, VCL, VCP, VDAC3, VPS28, VPS37B, VTN, YWHAE, YWHAG, YWHAH, YWHAZ